Gene expression alterations in Manf mutants with a linkage to Parkinson's disease
Gene expression analysis of Drosophilaa Manf mutants reveals perturbations in membrane traffic and major metabolic changes. Mari Palgi, et al. BMC Genomics. 2012;13:134-134. PMC3364883, F5

Gene expression alterations in Manf mutants with a linkage to Parkinson's disease. A human disease KEGG pathway coloured with Drosophila homologues showing altered gene expression in Manf mutants - filled boxes with red represent genes that are upregulated, with blue downregulated expression or with purple differently altered gene expression between two Manf mutants. The unaltered components in the pathway are coloured green. Note that α-synuclein (SNCA) has no homologue in Drosophila. The complete list of altered genes is summarised in Table 11 with some additional genes not present in KEGG pathway but have been associated with PD elsewhere. The expression of genes with a role in dopamine uptake, intracellular transport, and synthesis is altered. Mitochondrial oxidative pathway complex I encoding genes show upregulation. The other mitochondrial proteins encoded by nuclear genes involved in PD such as Htra2 and DJ-1 expression is downregulated in Manf mutants. Some members of ubiquitin pathway are altered as well.

Candidate Drosophila melanogaster genes, from OCR of the figure and alias matching: Manf, pd, ups, sta, ap, CR, adp
Candidate Homo sapiens genes, from OCR of the figure and alias matching: MANF, SNCA, CASP9
Candidate Mus musculus genes, from OCR of the figure and alias matching: Manf, Pd, dm, Snca, Sta, Ve, Casp9, ap
